Organism: Mus musculus

Receptors in cell-cell communication lists:
Gria1 (Glutamate receptor 1): listed by ConnectomeDB2025; PMID 34408636
Gria2 (Glutamate receptor 2): listed by ConnectomeDB2025; PMID 34408636
Gria3 (Glutamate receptor 3): listed by ConnectomeDB2025; PMID 34408636
Gria4 (Glutamate receptor 4): listed by ConnectomeDB2025; PMID 34408636

Ligand: Prrt1
Protein name: Proline-rich transmembrane protein 1